An enzyme

Reaction:
- 1-deoxypentalenate + reduced ferredoxin + O2 = pentalenate + oxidized ferredoxin + H2O

Reactions in KEGG:
- 1-Deoxypentalenate + Reduced ferredoxin + Oxygen <=> Pentalenate + Oxidized ferredoxin + H2O (R10158)

Substrates:
- 1-deoxypentalenate; reduced ferredoxin; O2

Products:
- pentalenate; oxidized ferredoxin; H2O

Pathways:
- Biosynthesis of various antibiotics (map00998)
- Biosynthesis of secondary metabolites (map01110)

The enzyme described above: pentalenic acid synthase
EC 1.14.15.11
Class: Oxidoreductases > Acting on paired donors, with incorporation or reduction of molecular oxygen > With reduced iron-sulfur protein as one donor, and incorporation of one atom of oxygen into the other donor
Systematic name: 1-deoxypentalenate,reduced ferredoxin:oxygen oxidoreductase
Also called: CYP105D7; sav7469 (gene name); 1-deoxypentalenate,reduced ferredoxin:O2 oxidoreductase

Comment:
- A heme-thiolate enzyme (P-450). Isolated from the bacterium Streptomyces avermitilis. The product, pentalenate, is a co-metabolite from pentalenolactone biosynthesis.

Orthologs:
- pentalenic acid synthase (CYP105D, K17876)

History:
- EC 1.14.15.11 created 2012

References:
- Takamatsu S et al. Pentalenic acid is a shunt metabolite in the biosynthesis of the pentalenolactone family of metabolites: hydroxylation of 1-deoxypentalenic acid mediated by CYP105D7 (SAV_7469) of Streptomyces avermitilis. J Antibiot (Tokyo) 64:65-71 (2011) PMID:21081950
